Pathway: phosphatidylethanolamine biosynthesis
Organism: Chlamydia pneumoniae (Chlamydophila pneumoniae)

Class: Phospholipid metabolism

Sub-pathway: phosphatidylethanolamine from CDP-diacylglycerol
Step 2 of 2: Phosphatidylserine decarboxylase proenzyme, gene psd (CPn_0839), UniProt Q9Z767, EC 4.1.1.65
  a 1,2-diacyl-sn-glycero-3-phospho-L-serine + H(+) = a 1,2-diacyl-sn-glycero-3-phosphoethanolamine + CO2 [RHEA:20828]
  Cofactors: pyruvate
  Location: Cell membrane; Peripheral membrane protein
  Evidence for the pathway: by sequence model
